Synaptic and paracrine mechanisms at carotid body arterial chemoreceptors
Synaptic and paracrine mechanisms at carotid body arterial chemoreceptors. Colin A Nurse. J Physiol. 2014 Aug 15;592(Pt 16):3419-3426. PMC4229340, Figure 3

Type I cells release the excitatory neurotransmitter ATP following hypoxia-induced membrane depolarization. ATP excites afferent terminals via postsynaptic P2X2/3 receptors. ATP may also activate P2Y2 receptors on neighbouring type II cells, leading to a rise in intracellular Ca2+ and opening of pannexin-1 channels. When open, pannexin-1 channels cause further release of ATP, thereby boosting the excitatory signal. The inhibitory efferent pathway may also be activated by ATP acting on a variety of P2X receptors on nNOS-positive, autonomic terminals; stimulation of these P2X receptors leads to synthesis and release of NO, which in turn hyperpolarizes type I cells. Breakdown of extracellular ATP by ecto-5′-nucleotidase generates adenosine, which may also be transported directly from type I cells. Adenosine can further enhance excitatory pathways in the CB via presynaptic A2a and A2b receptors on type I cells, and postsynaptic A2a receptors on afferent terminals. Some of these receptors, as well as other paracrine pathways, have been omitted for clarity. Adapted from Piskuric & Nurse ().
